An enzyme

Reaction
- an N-methyl carbamate ester + H2O = an alcohol + methylamine + CO2

Reactions in KEGG
- N-Methyl carbamate ester + H2O <=> Alcohol + Methylamine + CO2 (R12942)

Substrates
- N-methyl carbamate ester; H2O

Products
- alcohol; methylamine; CO2

Name of this enzyme: N-methylcarbamate hydrolase
EC 3.5.1.137
Class: Hydrolases > Acting on carbon-nitrogen bonds, other than peptide bonds > In linear amides
Systematic name: N-methyl carbamate ester hydrolase
Also called: mcbA (gene name); cehA (gene name); cfdJ (gene name); carbaryl hydrolase; carbofuran hydrolase

Comment
- The enzyme catalyses the first step in the degradation of several carbamate insecticides such as carbaryl, carbofuran, isoprocarb, propoxur, aldicarb and oxamyl. It catalyses the cleavage of the ester bond to release N-methylcarbamate, which spontaneously hydrolyses to methylamine and CO2. The enzymes from several Gram-negative bacteria were shown to be located in the periplasm.

Orthologs
- N-methylcarbamate hydrolase (K25604)

History
- EC 3.5.1.137 created 2021

References
- Mulbry WW and Eaton RW. Purification and characterization of the N-methylcarbamate hydrolase from Pseudomonas strain CRL-OK. Appl Environ Microbiol 57:3679-82 (1991) PMID:1785941
- Hayatsu M and Nagata T. Purification and Characterization of Carbaryl Hydrolase from Blastobacter sp. Strain M501. Appl Environ Microbiol 59:2121-5 (1993) PMID:16348989
- Chapalmadugu S and Chaudhry GR. Isolation of a constitutively expressed enzyme for hydrolysis of carbaryl in Pseudomonas aeruginosa. J Bacteriol 175:6711-6 (1993) PMID:8407847
- Hayatsu M et al. Purification and characterization of carbaryl hydrolase from Arthrobacter sp. RC100. FEMS Microbiol Lett 201:99-103 (2001) PMID:11445174
- Hashimoto M et al. Nucleotide sequence and genetic structure of a novel carbaryl hydrolase gene (cehA) from Rhizobium sp. strain AC100. Appl Environ Microbiol 68:1220-7 (2002) PMID:11872471
- Zhang Q et al. Purification and characterization of a novel carbaryl hydrolase from Aspergillus niger PY168. FEMS Microbiol Lett 228:39-44 (2003) PMID:14612234
- Ozturk B et al. Expanded insecticide catabolic activity gained by a single nucleotide substitution in a bacterial carbamate hydrolase gene. Environ Microbiol 18:4878-4887 (2016) PMID:27312345
- Kamini et al. Compartmentalization of the Carbaryl Degradation Pathway: Molecular Characterization of Inducible Periplasmic Carbaryl Hydrolase from Pseudomonas spp. Appl Environ Microbiol 84:e02115-17 (2018) PMID:29079626
- Yan X et al. Hydrolase CehA and Monooxygenase CfdC Are Responsible for Carbofuran Degradation in Sphingomonas sp. Strain CDS-1. Appl Environ Microbiol 84:e00805-18 (2018) PMID:29884759
- Jiang W et al. Identification of the key amino acid sites of the carbofuran hydrolase CehA from a newly isolated carbofuran-degrading strain Sphingbium sp. CFD-1. Ecotoxicol Environ Saf 189:109938 (2020) PMID:31759739
